Enterobactin biosynthesis in Salmonella schwarzengrund (strain CVM19633)

Class: Siderophore biosynthesis

Member: Proofreading thioesterase EntH, gene entH (SeSA_A0757), UniProt B4TP70, EC 3.1.2.-
  Location: Cytoplasm
  Function: Required for optimal enterobactin synthesis. Acts as a proofreading enzyme that prevents EntB misacylation by hydrolyzing the thioester bound existing between EntB and wrongly charged molecules.
  Evidence for the pathway: by sequence model
